EIF2S1 (Homo sapiens): relations recorded in PhosphoSitePlus

EIF2S1 has its phosphorylation controlled by EIF2AK1 [PMID 3352609, 7622470, 7641700, 9930704, 10026192, 11432733 and 94 more]; EIF2AK2 [PMID 3352609, 7622470, 7641700, 9930704, 10026192, 11432733 and 91 more]; EIF2AK3 [PMID 3352609, 7622470, 7641700, 9930704, 10026192, 11432733 and 91 more]; EIF2AK4 [PMID 3352609, 7622470, 7641700, 9930704, 10026192, 11432733 and 91 more]; MAPK1 [PMID 3352609, 7622470, 7641700, 9930704, 11432733, 11513750 and 85 more]; MAPK14 [PMID 3352609, 7622470, 7641700, 9930704, 11432733, 11513750 and 85 more]; MARK2 [PMID 3352609, 7622470, 7641700, 9930704, 11432733, 11513750 and 85 more]; RPS6KA3 [PMID 3352609, 7622470, 7641700, 9930704, 11432733, 11513750 and 85 more].
EIF2S1 has its state changed by EIF2AK1 [PMID 3352609, 7622470, 7641700, 9930704, 10026192, 11432733 and 96 more]; EIF2AK2 [PMID 3352609, 7622470, 7641700, 9930704, 10026192, 11432733 and 92 more]; EIF2AK3 [PMID 3352609, 7622470, 7641700, 9930704, 10026192, 11432733 and 95 more].